BPIFB2: pathway-derived functional interactions
Reactome functional interaction network. Organism: Homo sapiens.

BPIFB2 acts on and is acted on by [activation, catalysis, same complex, shared input] FAM20C.
BPIFB2 is acted on by [activation] FAM20A.